Gallamine Triethiodide
Mus musculus, Comparative Toxicogenomics Database, MeSH D005703

Interactions in context:
- Gallamine Triethiodide affects the reaction [Dichlorvos results in increased acylation of ACHE protein] (PMID 10421444)
- Gallamine Triethiodide affects the reaction [haloxon results in increased acylation of ACHE protein] (PMID 10421444)
- Gallamine Triethiodide promotes the reaction [Dichlorvos results in increased phosphorylation of ACHE protein] (PMID 10421444)
- Gallamine Triethiodide promotes the reaction [haloxon results in increased phosphorylation of ACHE protein] (PMID 10421444)
- Gallamine Triethiodide promotes the reaction [Paraoxon results in increased phosphorylation of ACHE protein] (PMID 10421444)
